Pathway figure: Selective Autophagy in Hyperglycemia-Induced Microvascular and Macrovascular Diseases
Paper: Selective Autophagy in Hyperglycemia-Induced Microvascular and Macrovascular Diseases. Leena P. Bharath, et al. Cells. 2021 Aug;10(8):2114. PMC8392047, F1
Automatic matches of the figure's words to Homo sapiens gene names (unchecked): ATF6, ATF4, ATG12, ATG7, ATG5, ATG10, ATG3, ATG4B, TSC2, TSC1, ULK1, ATG13, ATG101, ATG14
Automatic matches of the figure's words to Mus musculus gene names (unchecked): Atf6, Atf4, Atg12, Atg7, Atg5, Atg10, Atg3, Atg4b, Tsc2, Tsc1, Mtor, Ulk1, Atg13, Atg101, Atg14

Caption: Signaling in macroautophagy. The figure depicts some of the prominent signaling pathways of autophagy. The activation of the PI3K/AKT/ERK1/2 kinases promotes the phosphorylation and activation of the mTOR pathway, thereby inhibiting autophagy. AKT activates mTOR by directly phosphorylating and inhibiting TSC2. ERK phosphorylates and functionally inactivates TSC2. ERK can also phosphorylate raptor of the mTORC1 complex and promote the activation of mTOR (red arrow). An increase in calcium within the ER, calmodulin-binding, and stress conditions such as amino acid starvation activates CAMKKβ, which activates AMPK. Energy stress is well known to activate AMPK. AMPK activates ULK1, a mammalian autophagy initiating kinase, which leads to the inhibition of mTORC1, leading to the activation of autophagy (green arrows). In addition, ULK1 can phosphorylate Beclin-1 in association with ATG14 to promote autophagy.
